Reaction: 2 Fe(II)-[cytochrome] (MNXM1090367) + selenate (MNXM2282) = 2 Fe(III)-[cytochrome c] (MNXM1090881) + selenite (MNXM1157) + H2O (WATER)
Not balanced or not checked.

The same reaction in each source database:
- Rhea: selenite + 2 Fe(III)-[cytochrome c] + H2O = 2 Fe(II)-[cytochrome] + selenate + 2 H(+)

Names: selenate reductase (cytochrome c)
EC numbers: 1.97.1.9 (selenate reductase (cytochrome c))
Source identifiers: Rhea 80603
MetaNetX MNXR203209
